KEGG Pathview readouts of DEX vs Control-associated differential gene expression
Differential gene expression and gene-set enrichment analysis in Caco-2 monolayers during a 30-day timeline with Dexamethasone exposure. J.M. Robinson, et al. Tissue Barriers. 2019;7(3):e1651597. PMC6748367, F6

KEGG Pathview readouts of DEX vs Control-associated differential gene expression. (a) Differentially expressed cytokine receptors and known miRNA targets in colorectal cancer. (b). KEGG pathway map “Regulation of Actin Cytoskeleton” shows the effects of DEX treatment. (white boxes – not tested).

Text mining of the figure suggests these Homo sapiens genes: APC, PIK3CA, ERBB2, EGFR
